PXN: innate immunity interactions
Curated in InnateDB. Organism: Homo sapiens.

- CD36 interacts with PXN (physical association). coimmunoprecipitation, amelanotic melanoma cell line, PMID 20037584
- Complex of 6 interactors (physical association). anti bait coimmunoprecipitation, eosinophil, PMID 21525390
- PXN interacts with CEACAM1 (physical association). affinity chromatography technology, PMID 11035932; coimmunoprecipitation, endothelial cell, umbilical vein endothelial cell line, PMID 11035932
- PXN interacts with Cd36 (physical association). anti tag coimmunoprecipitation, endothelial cell, umbilical vein endothelial cell line, PMID 20037584
- PXN interacts with IL32 (physical association). enzyme linked immunosorbent assay, PMID 22203669
- PXN interacts with SELE (physical association). affinity chromatography technology, PMID 8609175; coimmunoprecipitation, endothelial cell, umbilical vein endothelial cell line, PMID 8609175
- PXN physically interacts with PTK2 (physical interaction). coimmunoprecipitation, collecting duct, PMID 11113628; unspecified method, PMID 10545505; pull down, PMID 9054445; pull down, PMID 11919182; pull down, PMID 8922390; pull down, PMID 9422762; pull down, PMID 10330411